Organism: Homo sapiens
Source: UbiBrowser, known E3 ligase substrates

Substrates (9):
- NFE2L2 (NFE2 like bZIP transcription factor 2): PMID 29597191
- PML (PML nuclear body scaffold): PMID 23530056
- SKI (SKI proto-oncogene): PMID 18950738
- SKIL (SKI like proto-oncogene): PMID 18808420
- SMAD2 (SMAD family member 2): PMID 18950738
- SMAD3 (SMAD family member 3): PMID 18950738
- SMAD7 (SMAD family member 7): PMID 18808420
- SUMO2 (small ubiquitin like modifier 2): PMID 23530056
- XPC (XPC complex subunit, DNA damage recognition and repair factor): PMID 23751493

E3 family: RING
E3 ubiquitin ligase: RNF111 (ring finger protein 111)
